RAB11A (RAB11A, member RAS oncogene family)
Homo sapiens, PhosphoSitePlus regulatory sites

Protein type: G protein; G protein, monomeric; G protein, monomeric, Rab; Motility/polarity/chemotaxis
UniProt: P62491

Modified sites with a known effect (2):
- K145 ubiquitylation: EARAFAEkNGLSFIE | domain Ras | function: receptor recycling, induced; enzymatic activity, induced | PMID 24190883
- S177 phosphorylation: TEIYRIVsQKQMSDR | function: activity, inhibited | process: endocytosis, inhibited | note: transient BK current AUC through Rab11A S177; S177D mutant led to retained transferrin in the endocytic recycling compartment | PMID 22188018; 28696251
